# SMAD5/SMAD4
Type: complex
Organism: Homo sapiens
Identifier: SIGNOR-C205
Members: SMAD4, SMAD5

Targets:
- SMAD5/SMAD4 (complex) up-regulates DLX5 by transcriptional regulation (indirect). PMID 12815054
- SMAD5/SMAD4 (complex) up-regulates RUNX2 by transcriptional regulation (indirect). PMID 11073979